plaub (ZFIN:ZDB-GENE-030619-15)
Organism: Danio rerio
Type: Gene Ontology causal activity model

Annotated activities:
- plaub acts causally upstream of or within plasminogen activation [PMID 22733817]